Pimagedine hydrochloride (USAN)
KEGG drug D05479
Also called: Aminoguanidine hydrochloride

## Properties
* Formula: CH6N4. HCl
* Exact mass: 110.0359
* Mol weight: 110.55

## Efficacy
* Diamine oxidase inhbitor, Nitric oxide synthase inhibitor

## Targets
* AOC1 (DAO)
* NOS

## Pathways of the targets
* Calcium signaling pathway (hsa04020)

## Classification
* Target-based classification of drugs > Enzymes > Oxidoreductases (EC1) > Amine oxidases > AOC1 (DAO)
* Target-based classification of drugs > Enzymes > Oxidoreductases (EC1) > Nitic oxide synthase > NOS

## Comment
* Inhibitor (advanced glycosylation end-product formation)
* Treatment of diabetic nephropathy

## Cross-references
* CAS: 1937-19-5
* PubChem: 47207148
* LigandBox: D05479
* J-GLOBAL: J220.058I
